Inhibition, PTGS-2 (Prostaglandin-endoperoxide synthase 2)
Key event 1371, AOP-Wiki

Level of organisation: Molecular

Part of:
- Gastric ulcer formation (AOP 217, as key event)